A KEGG ortholog group

Reactions catalysed:
  GTP + L-Fucose 1-phosphate <=> Diphosphate + GDP-L-fucose (R01951)
  ATP + L-Fucose <=> ADP + L-Fucose 1-phosphate (R03161)
  ATP + beta-L-Fucopyranose <=> ADP + L-Fucose 1-phosphate (R13637)

Pathways:
  Amino sugar and nucleotide sugar metabolism (map00520)
  Metabolic pathways (map01100)
  Biosynthesis of nucleotide sugars (map01250)

Modules:
  GDP-L-Fuc biosynthesis, L-Fuc => GDP-L-Fuc (M01001)

Functional classification:
  Enzymes > 2. Transferases > 2.7  Transferring phosphorus-containing groups > 2.7.1  Phosphotransferases with an alcohol group as acceptor > 2.7.1.52  fucokinase
  Enzymes > 2. Transferases > 2.7  Transferring phosphorus-containing groups > 2.7.7  Nucleotidyltransferases > 2.7.7.30  fucose-1-phosphate guanylyltransferase

This ortholog is fucokinase / fucose-1-phosphate guanylyltransferase.
KEGG ortholog K25314
Symbol: FKGP, fkp
EC: 2.7.1.52, 2.7.7.30

Genes in model organisms:
  Arabidopsis thaliana (thale cress): FKGP
  Oryza sativa japonica (Japanese rice): 4331392

Cross-references:
  COG: COG2605
  GO: 0050201 0047341

References:
  Kotake T et al. A bifunctional enzyme with L-fucokinase and GDP-L-fucose pyrophosphorylase activities salvages free L-fucose in Arabidopsis. J Biol Chem 283:8125-35 (2008) doi:10.1074/jbc.M710078200
  Coyne MJ et al. Human symbionts use a host-like pathway for surface fucosylation. Science 307:1778-81 (2005) doi:10.1126/science.1106469
